Organism: Bos taurus
Type: enzyme
General function: Amino acid transport and metabolism
Specific function: Putative sodium-dependent amino acid/proton antiporter.

Associated metabolites:
Sodium

Protein: Putative sodium-coupled neutral amino acid transporter 11 (gene SLC38A11, UniProt Q5EA97, BMDBP02280)